a ganglioside GM3 + H2O = a beta-D-galactosyl-(1->4)-beta-D-glucosyl-(1<->1)-ceramide + N-acetylneuraminate
Rhea reaction RHEA:48136

Participants:
- a ganglioside GM3 [α-N-acetylneuraminyl-(2→3)-β-D-galactosyl-(1→4)-β-D-glucosyl-(1↔1)-ceramide(1−)]: CHEBI:79210; formula C27H43N2O21R2, charge -1; SMILES *C(=O)N[C@@H](CO[C@@H]1O[C@H](CO)[C@@H](O[C@@H]2O[C@H](CO)[C@H](O)[C@H](O[C@]3(C(=O)[O-])C[C@H](O)[C@@H](NC(C)=O)[C@H]([C@H](O)[C@H](O)CO)O3)[C@H]2O)[C@H](O)[C@H]1O)[C@@H](*)O
- H2O [water]: CHEBI:15377; formula H2O, charge 0; SMILES O
- a beta-D-galactosyl-(1->4)-beta-D-glucosyl-(1<->1)-ceramide [β-D-galactosyl-(1→4)-β-D-glucosyl-(1↔1)-ceramide]: CHEBI:79208; formula C16H27NO13R2, charge 0; SMILES *C(=O)N[C@@H](CO[C@@H]1O[C@H](CO)[C@@H](O[C@@H]2O[C@H](CO)[C@H](O)[C@H](O)[C@H]2O)[C@H](O)[C@H]1O)[C@@H](*)O
- N-acetylneuraminate: CHEBI:35418; formula C11H18NO9, charge -1; SMILES CC(=O)N[C@H]1[C@H]([C@H](O)[C@H](O)CO)OC(O)(C(=O)[O-])C[C@@H]1O
Reaction SMILES (left to right): *C(=O)N[C@@H](CO[C@@H]1O[C@H](CO)[C@@H](O[C@@H]2O[C@H](CO)[C@H](O)[C@H](O[C@]3(C(=O)[O-])C[C@H](O)[C@@H](NC(C)=O)[C@]([H])([C@H](O)[C@H](O)CO)O3)[C@H]2O)[C@H](O)[C@H]1O)[C@@H](*)O.[H]O[H]>>*C(=O)N[C@@H](CO[C@@H]1O[C@H](CO)[C@@H](O[C@@H]2O[C@H](CO)[C@H](O)[C@H](O)[C@H]2O)[C@H](O)[C@H]1O)[C@@H](*)O.[H][C@@]1([C@H](O)[C@H](O)CO)OC(O)(C(=O)[O-])C[C@H](O)[C@H]1NC(C)=O
Status: approved, chemically balanced.
General form of 1 reaction(s):
- a ganglioside GM3 (d18:1(4E)) + H2O = a beta-D-Gal-(1->4)-beta-D-Glc-(1<->1)-Cer(d18:1(4E)) + N-acetylneuraminate (RHEA:47900)

Enzymes curated in Swiss-Prot (9 proteins, 4 organisms):
- Bos taurus (Bovine): NEU3, Sialidase-3 (O97859; physiological direction left-to-right; experimental; PMID:9988745)
- Homo sapiens (Human): NEU4, Sialidase-4 (Q8WWR8; physiological direction left-to-right; experimental; PMID:15847605); NEU3, Sialidase-3 (Q9UQ49; physiological direction left-to-right; experimental; PMID:10405317, PMID:15847605, PMID:17334392); NEU2, Sialidase-2 (Q9Y3R4; physiological direction left-to-right; experimental; PMID:14613940, PMID:22228546)
- Mus musculus (Mouse): Neu4, Sialidase-4 (Q8BZL1; physiological direction left-to-right; experimental; PMID:19506080); Neu2, Sialidase-2 (Q9JMH3; physiological direction left-to-right; experimental; PMID:10713120); Neu3, Sialidase-3 (Q9JMH7; physiological direction left-to-right; experimental; PMID:10713120)
- Rattus norvegicus (Rat): Neu2, Sialidase-2 (Q64627; physiological direction left-to-right; by similarity); Neu3, Sialidase-3 (Q99PW5; physiological direction left-to-right; by similarity)

Literature: PMID:10405317, PMID:15847605
